EC 3.2.1.197: beta-1,2-mannosidase (BRENDA)

Protein in Bacteroides thetaiotaomicron: BT_3780 (Q8A186) [Cuskin 2015]
Substrates and products in Bacteroides thetaiotaomicron: beta-D-mannopyranosyl-(1->2)-beta-D-mannopyranosyl-(1->2)-beta-D-mannopyranosyl-(1->2)-D-mannopyranose + H2O -> beta-D-mannopyranosyl-(1->2)-beta-D-mannopyranosyl-(1->2)-D-mannopyranose + alpha-D-mannopyranose [Cuskin 2015]; beta-D-mannopyranosyl-(1->2)-beta-D-mannopyranosyl-(1->2)-D-mannopyranose + H2O -> beta-D-mannopyranosyl-(1->2)-D-mannopyranose + alpha-D-mannopyranose (product: enzyme releases alpha-D-mannose from beta-1,2-mannooligosaccharides with an inversion of the anomeric configuration) [Cuskin 2015]; beta-D-mannopyranosyl-(1->2)-D-mannopyranose + H2O -> beta-D-mannopyranose + alpha-D-mannopyranose [Cuskin 2015]; Candida mannan + H2O -> ? + alpha-D-mannopyranose [Cuskin 2015]; enzyme is a beta-mannosidase that hydrolyzes beta-1,2-mannosidic linkages through an inverting mechanism [Cuskin 2015]
kcat/KM in Bacteroides thetaiotaomicron: 0.04 mM-1 s-1 for beta-D-mannopyranosyl-(1->2)-D-mannopyranose (pH 7.5., 37°C) [Cuskin 2015]; 0.06 mM-1 s-1 for beta-D-mannopyranosyl-(1->2)-beta-D-mannopyranosyl-(1->2)-D-mannopyranose (pH 7.5., 37°C) [Cuskin 2015]; 0.085 mM-1 s-1 for beta-D-mannopyranosyl-(1->2)-beta-D-mannopyranosyl-(1->2)-beta-D-mannopyranosyl-(1->2)-D-mannopyranose (pH 7.5., 37°C) [Cuskin 2015]; 0.115 mM-1 s-1 for Candida mannan (pH 7.5., 37°C) [Cuskin 2015]
Variants in Bacteroides thetaiotaomicron: D142N (no activity) [Cuskin 2015]; D363A (no activity) [Cuskin 2015]; E141Q (no activity) [Cuskin 2015]; E227Q (32% of wild-type activity) [Cuskin 2015]; E227Q/E268Q (no activity) [Cuskin 2015]; E268A (5% of wild-type activity) [Cuskin 2015]; E268Q (4% of wild-type activity) [Cuskin 2015]; F344A (31% of wild-type activity) [Cuskin 2015]; K199A (no activity) [Cuskin 2015]; N74A (15% of wild-type activity) [Cuskin 2015]; R89A (25% of wild-type activity) [Cuskin 2015]; Y302A (6% of wild-type activity) [Cuskin 2015]
Crystal structure in Bacteroides thetaiotaomicron: in complex with mannose bound in the -1 and +1 subsites. A pair of glutamate residues, Glu227 and Glu268, hydrogen bond to O1 of alpha-mannose, and either of these residues may function as the catalytic base. Conserved lysine residue, Lys199 is a key specificity determinant for beta-1,2-mannosidic linkages [Cuskin 2015]
Names used in Bacteroides thetaiotaomicron: BT_3780 [Cuskin 2015]

Protein in Dyadobacter fermentans: Dfer_3176 (C6W7B1) [Nihira 2015]
Natural substrates and products in Dyadobacter fermentans: beta-D-mannopyranosyl-(1->2)-beta-D-mannopyranosyl-(1->2)-D-mannopyranose + H2O -> beta-D-mannopyranosyl-(1->2)-D-mannopyranose + alpha-D-mannopyranose (product: enzyme releases alpha-D-mannose from beta-1,2-mannooligosaccharides with an inversion of the anomeric configuration) [Nihira 2015]
Substrates and products in Dyadobacter fermentans: beta-D-mannopyranosyl-(1->2)-beta-D-mannopyranosyl-(1->2)-beta-D-mannopyranosyl-(1->2)-D-mannopyranose + H2O -> beta-D-mannopyranosyl-(1->2)-beta-D-mannopyranosyl-(1->2)-D-mannopyranose + alpha-D-mannopyranose (i.e. beta-1,2-mannotetraose) [Nihira 2015]; beta-D-mannopyranosyl-(1->2)-beta-D-mannopyranosyl-(1->2)-D-mannopyranose + H2O -> beta-D-mannopyranosyl-(1->2)-D-mannopyranose + alpha-D-mannopyranose (i.e. beta-1,2-mannotriose; product: enzyme releases alpha-D-mannose from beta-1,2-mannooligosaccharides with an inversion of the anomeric configuration) [Nihira 2015]; beta-D-mannopyranosyl-(1->2)-D-mannopyranose + H2O -> beta-D-mannopyranose + alpha-D-mannopyranose (i.e. beta-1,2-mannobiose) [Nihira 2015]
KM in Dyadobacter fermentans: 0.56 mM for beta-D-mannopyranosyl-(1->2)-beta-D-mannopyranosyl-(1->2)-beta-D-mannopyranosyl-(1->2)-D-mannopyranose (pH 5.5, 30°C) [Nihira 2015]; 0.95 mM for beta-D-mannopyranosyl-(1->2)-beta-D-mannopyranosyl-(1->2)-D-mannopyranose (pH 5.5, 30°C) [Nihira 2015]; 15 mM for beta-D-mannopyranosyl-(1->2)-D-mannopyranose (pH 5.5, 30°C) [Nihira 2015]
kcat in Dyadobacter fermentans: 26 s-1 for beta-D-mannopyranosyl-(1->2)-beta-D-mannopyranosyl-(1->2)-beta-D-mannopyranosyl-(1->2)-D-mannopyranose (pH 5.5, 30°C) [Nihira 2015]; 30 s-1 for beta-D-mannopyranosyl-(1->2)-D-mannopyranose (pH 5.5, 30°C) [Nihira 2015]; 30 s-1 for beta-D-mannopyranosyl-(1->2)-beta-D-mannopyranosyl-(1->2)-D-mannopyranose (pH 5.5, 30°C) [Nihira 2015]
kcat/KM in Dyadobacter fermentans: 2 mM-1 s-1 for beta-D-mannopyranosyl-(1->2)-D-mannopyranose (pH 5.5, 30°C) [Nihira 2015]; 32 mM-1 s-1 for beta-D-mannopyranosyl-(1->2)-beta-D-mannopyranosyl-(1->2)-D-mannopyranose (pH 5.5, 30°C) [Nihira 2015]; 46 mM-1 s-1 for beta-D-mannopyranosyl-(1->2)-beta-D-mannopyranosyl-(1->2)-beta-D-mannopyranosyl-(1->2)-D-mannopyranose (pH 5.5, 30°C) [Nihira 2015]
Specific activity in Dyadobacter fermentans: 0.015 µmol/min/mg (mutant E265A, pH 5.5, 30°C) [Nihira 2015]; 0.71 µmol/min/mg (mutant E224A, pH 5.5, 30°C) [Nihira 2015]; 37 µmol/min/mg (wild-type, pH 5.5, 30°C) [Nihira 2015]
Variants in Dyadobacter fermentans: E224A (1.9% of wild-type activity. Glutamic acid residues E265 and E224 are critical for the hydrolysis of beta-1,2-mannotriose. The residues are not conserved among GH130 phosphorylases and are predicted to assist the nucleophilic attack of a water molecule in the hydrolysis of the beta-D-mannosidic bond) [Nihira 2015]; E265A (0.04% of wild-type activity. Glutamic acid residues E265 and E224 are critical for the hydrolysis of beta-1,2-mannotriose. The residues are not conserved among GH130 phosphorylases and are predicted to assist the nucleophilic attack of a water molecule in the hydrolysis of the beta-D-mannosidic bond) [Nihira 2015]
pH optimum in Dyadobacter fermentans: 5.5 [Nihira 2015]
Thermal stability in Dyadobacter fermentans: 40 °C (stable up to for 15 min) [Nihira 2015]
Names used in Dyadobacter fermentans: Dfer_3176 [Nihira 2015]

Protein in Bacteroides thetaiotaomicron DSM 2079: BT_3780 (Q8A186) [Cuskin 2015]
Substrates and products in Bacteroides thetaiotaomicron DSM 2079: beta-D-mannopyranosyl-(1->2)-beta-D-mannopyranosyl-(1->2)-beta-D-mannopyranosyl-(1->2)-D-mannopyranose + H2O -> beta-D-mannopyranosyl-(1->2)-beta-D-mannopyranosyl-(1->2)-D-mannopyranose + alpha-D-mannopyranose [Cuskin 2015]; beta-D-mannopyranosyl-(1->2)-beta-D-mannopyranosyl-(1->2)-D-mannopyranose + H2O -> beta-D-mannopyranosyl-(1->2)-D-mannopyranose + alpha-D-mannopyranose (product: enzyme releases alpha-D-mannose from beta-1,2-mannooligosaccharides with an inversion of the anomeric configuration) [Cuskin 2015]; beta-D-mannopyranosyl-(1->2)-D-mannopyranose + H2O -> beta-D-mannopyranose + alpha-D-mannopyranose [Cuskin 2015]; Candida mannan + H2O -> ? + alpha-D-mannopyranose [Cuskin 2015]; enzyme is a beta-mannosidase that hydrolyzes beta-1,2-mannosidic linkages through an inverting mechanism [Cuskin 2015]

Protein in Dyadobacter fermentans DSM 18053: Dfer_3176 (C6W7B1) [Nihira 2015]
Natural substrates and products in Dyadobacter fermentans DSM 18053: beta-D-mannopyranosyl-(1->2)-beta-D-mannopyranosyl-(1->2)-D-mannopyranose + H2O -> beta-D-mannopyranosyl-(1->2)-D-mannopyranose + alpha-D-mannopyranose (product: enzyme releases alpha-D-mannose from beta-1,2-mannooligosaccharides with an inversion of the anomeric configuration) [Nihira 2015]
Substrates and products in Dyadobacter fermentans DSM 18053: beta-D-mannopyranosyl-(1->2)-beta-D-mannopyranosyl-(1->2)-beta-D-mannopyranosyl-(1->2)-D-mannopyranose + H2O -> beta-D-mannopyranosyl-(1->2)-beta-D-mannopyranosyl-(1->2)-D-mannopyranose + alpha-D-mannopyranose (i.e. beta-1,2-mannotetraose) [Nihira 2015]; beta-D-mannopyranosyl-(1->2)-beta-D-mannopyranosyl-(1->2)-D-mannopyranose + H2O -> beta-D-mannopyranosyl-(1->2)-D-mannopyranose + alpha-D-mannopyranose (i.e. beta-1,2-mannotriose; product: enzyme releases alpha-D-mannose from beta-1,2-mannooligosaccharides with an inversion of the anomeric configuration) [Nihira 2015]; beta-D-mannopyranosyl-(1->2)-D-mannopyranose + H2O -> beta-D-mannopyranose + alpha-D-mannopyranose (i.e. beta-1,2-mannobiose) [Nihira 2015]

Protein in Bacteroides ovatus: A7M0J4 [Cuskin 2015]
Substrates and products in Bacteroides ovatus: Candida mannan + H2O -> ? + alpha-D-mannopyranose [Cuskin 2015]
kcat/KM in Bacteroides ovatus: 0.1 mM-1 s-1 for Candida mannan (pH 7.5., 37°C) [Cuskin 2015]
Names used in Bacteroides ovatus: BACOVA_03624 [Cuskin 2015]

Protein in Bacteroides ovatus DSM 1896: A7M0J4 [Cuskin 2015]
Substrates and products in Bacteroides ovatus DSM 1896: Candida mannan + H2O -> ? + alpha-D-mannopyranose [Cuskin 2015]

References:
[Nihira 2015] Nihira, T.; Chiku, K.; Suzuki, E.; Nishimoto, M.; Fushinobu, S.; Kitaoka, M.; Ohtsubo, K.; Nakai, H. An inverting beta-1,2-mannosidase belonging to glycoside hydrolase family 130 from Dyadobacter fermentans (2015), FEBS Lett., 589, 3604-3610.
[Cuskin 2015] Cuskin, F.; Basle, A.; Ladeveze, S.; Day, A.; Gilbert, H.; Davies, G.; Potocki-Veronese, G.; Lowe, E. The GH130 family of mannoside phosphorylases contains glycoside hydrolases that target beta-1,2-mannosidic linkages in Candida mannan (2015), J. Biol. Chem., 290, 25023-25033.